Reaction: 1,2-Diacyl-sn-glycerol(14:0/20:5(5Z,8Z,11Z,14Z,17Z)) (MNXM1091508) + Phosphatidylcholine(16:0/18:2(9Z,12Z)) (MNXM1093722) = 1-16:0-2-lysophosphatidylcholine (MNXM1091649) + Triacylglycerol (14:0/20:5(5Z,8Z,11Z,14Z,17Z)/18:2(9Z,12Z)) (MNXM1094166)
Not balanced or not checked.

The same reaction in each source database:
- BiGG: 1-16:0-2-lysophosphatidylcholine + Triacylglycerol (14:0/20:5(5Z,8Z,11Z,14Z,17Z)/18:2(9Z,12Z)) = 1,2-Diacyl-sn-glycerol(14:0/20:5(5Z,8Z,11Z,14Z,17Z)) + Phosphatidylcholine(16:0/18:2(9Z,12Z))

Names: Phospholipid: diacylglycerol acyltransferase (14:0/20:5(5Z,8Z,11Z,14Z,17Z)/18:2(9Z,12Z))

Source identifiers: BiGG PLDAGAT_MYRS_EPA_LNA_PC_2_c
MetaNetX MNXR161677
